FASLG: innate immunity interactions
Curated in InnateDB. Organism: Homo sapiens.

FASLG physically associates with FNBP1 (FBP17) (physical association). coimmunoprecipitation, epithelial cell, embryonic kidney cell line, PMID 24291222